ADH5 (alcohol dehydrogenase 5 (class III), chi polypeptide)
Signalling relations curated in SPIKE. Organism: Homo sapiens.

- Interacts with: CHD3 (IP) [PMID 16169070]